Ortholog: nitrite dismutase
KEGG ortholog K22962
Symbol: NP7
EC: 1.7.6.1

Functional classification:
* KEGG Orthology (KO) > Not Included in Pathway or Brite > Unclassified: metabolism > Enzymes with EC numbers
* Enzymes > 1. Oxidoreductases > 1.7  Acting on other nitrogenous compounds as donors > 1.7.6  With a nitrogenous group as acceptor > 1.7.6.1  nitrite dismutase

References:
* He C and Knipp M. Formation of nitric oxide from nitrite by the ferriheme b protein nitrophorin 7. J Am Chem Soc 131:12042-3 (2009) doi:10.1021/ja9040362
